A mathematical model (Homo sapiens)

Compartments: Default (size 1); Vd_LTC (size 9.48); Vd_LTD (size 9.48); Vd_LTE (size 9.48); V_B (size 2.81) BTO:0000131; V_AW (size 0.21) BTO:0001660; Vd_Hn (size 78100); Vd_IL5 (size 10.2); V_BM (size 0.825); Vd_AW_LTC (size 1.54); Vd_AW_LTD (size 1.54); Vd_AW_LTE (size 1.54); Vd_AW_Hn (size 5640); Vd_ZF (size 9.45); Vd_AW_ZF (size 3.26); Vd_ML (size 10)

Species
- AA_b [Default]: initial 0.289094; CHEBI:15843; BTO:0000131
- HPETE_b [Default]: initial 0.296584; PubChem 5280778; BTO:0000131
- HETE_b [Default]: initial 5.0377; PubChem 5280733; BTO:0000131
- LTA4_b [Default]: initial 1.08117; PubChem 5280383; BTO:0000131
- LTC4_b [Default]: initial 0.886987; PubChem 5280493; BTO:0000131
- LTC4_b_out [Vd_LTC]: initial 2168.57; PubChem 5280493
- LTD4_b [Vd_LTD]: initial 1308.49; PubChem 6435286
- LTE4_b [Vd_LTE]: initial 2053.14; PubChem 5280879
- EO_b [V_B]: initial 4.68114e-07; BTO:0000131; CL:0000771
- EO_i_b [V_B]: initial 5.47918e-08; BTO:0000131; CL:0000771
- EO_a_b [V_B]: initial 0.000538319; BTO:0000131; CL:0000771
- EO_i_aw [V_AW]: initial 1.3587e-07; BTO:0001660; CL:0000771
- EO_a_aw [V_AW]: initial 0.00135871; BTO:0001660; CL:0000771
- EO_aw [V_AW]: initial 1.17656e-06; BTO:0001660; CL:0000771
- Hn_b [Vd_Hn]: initial 14995.9; CHEBI:18295; BTO:0000131
- IL_b [Vd_IL5]: initial 0.599486; UniProt P05113 IL5; BTO:0000131
- IL_bm [V_BM]: initial 0.402339; UniProt P05113 IL5; BTO:0000141
- EO_bm [V_BM]: initial 1.63739e-06; CL:0000771; BTO:0000141
- AA_aw [Default]: initial 0.130489; CHEBI:15843; BTO:0001660
- HPETE_aw [Default]: initial 1.7806; PubChem 5280778; BTO:0001660
- HETE_aw [Default]: initial 1.96093; PubChem 5280733; BTO:0001660
- LTA4_aw [Default]: initial 41.6926; PubChem 5280383; BTO:0001660
- LTC4_aw [Default]: initial 6.80669; PubChem 5280493; BTO:0001660
- LTC4_aw_out [Vd_AW_LTC]: initial 359.974; PubChem 5280493
- LTD4_aw [Vd_AW_LTD]: initial 205.76; BTO:0001660; PubChem 6435286
- LTE4_aw [Vd_AW_LTE]: initial 322.637; PubChem 5280879; BTO:0001660
- Hn_aw [Vd_AW_Hn]: initial 14162.1; BTO:0001660; CHEBI:18295
- IL_aw [V_AW]: initial 0.662744; UniProt P05113 IL5; BTO:0001660
- ZF_intes [Default]: initial 0; CHEBI:10112; BTO:0000648
- ZF_blood [Vd_ZF]: initial 0; CHEBI:10112; BTO:0001660
- ZF_airways [Vd_AW_ZF]: initial 0; CHEBI:10112; BTO:0001660
- ML_intes [Default]: initial 0; CHEBI:50730; BTO:0000648
- ML_blood [Vd_ML]: initial 0; CHEBI:50730; BTO:0000131

Reactions
1. v1: (nothing) => AA_b [Default]
   modifier: AA_b [Default]
   rate = Default * (Vmax_PLA2 * PLA2_Ca * PL / (Km_PLA2_APC + PL) - V_CoA * AA_b / (Km_CoA_AA + AA_b))
2. v2: AA_b [Default] => (nothing)
   modifier: AA_b [Default]
   rate = Default * k_lo * AA_b * FLO3t_b / K_AA
3. v3: (nothing) => HPETE_b [Default]
   modifiers: AA_b [Default] (raises the rate), HPETE_b [Default]
   rate = Default * (k_3 * FLO5HP_b - k3 * FLO3t_b * HPETE_b) * (1 + AA_b / Ki_AA)
4. v4: HPETE_b [Default] => HETE_b [Default]
   modifiers: HPETE_b [Default], HETE_b [Default]
   rate = Default * r1 * (HPETE_b * FLO2_b - HETE_b * FLO3_b / Ke_ox)
5. v5: HPETE_b [Default] => HETE_b [Default]
   rate = Default * GPx * B_b / A_b
6. v6: (nothing) => LTA4_b [Default]
   rate = Default * k_lta_syn * FLO5HP_b
7. v7: LTA4_b [Default] => LTC4_b [Default]
   rate = Default * nom_LTCs_b / den_LTCs_b
8. v8: HETE_b [Default] => (nothing)
   rate = Default * HEDH5 * B_hedh_b / A_hedh_b
9. v9: LTA4_b [Default] => (nothing)
   modifier: LTA4_b [Default]
   rate = Default * Kd12 * LTA4_b
10. v10in: LTC4_b [Default] => (nothing)
   modifier: LTC4_b [Default]
   rate = Default * Kd50 * LTC4_b
11. v10out: (nothing) => LTC4_b_out [Vd_LTC]
   modifiers: LTC4_b [Default] (raises the rate)
   rate = Default * Kd50 * LTC4_b * V_LTC_CB * 10^6
12. v11: LTC4_b_out [Vd_LTC] => LTD4_b [Vd_LTD]
   modifier: LTC4_b_out [Vd_LTC]
   rate = Vd_LTC * k_ggt * fup_LT * LTC4_b_out
13. v12: LTD4_b [Vd_LTD] => LTE4_b [Vd_LTE]
   modifier: LTD4_b [Vd_LTD]
   rate = Vd_LTD * k_dp * fup_LT * LTD4_b
14. v13: LTC4_b_out [Vd_LTC] => (nothing)
   modifier: LTC4_b_out [Vd_LTC]
   rate = Vd_LTC * k_ltc_ltd_el * fup_LT * LTC4_b_out
15. v14: LTD4_b [Vd_LTD] => (nothing)
   modifier: LTD4_b [Vd_LTD]
   rate = Vd_LTD * k_ltc_ltd_el * fup_LT * LTD4_b
16. v15: LTE4_b [Vd_LTE] => (nothing)
   modifier: LTE4_b [Vd_LTE]
   rate = Vd_LTE * (k_lte_el + k_acet) * fup_LT * LTE4_b
17. v16: EO_b [V_B] => EO_i_b [V_B]
   modifier: EO_b [V_B]
   rate = ca * V_B * ka * EO_b * OL_b^h_act / (EC50_act^h_act + OL_b^h_act)
18. v17: EO_i_b [V_B] => EO_a_b [V_B]
   modifier: EO_i_b [V_B]
   rate = ca * V_B * k_EO_m * EO_i_b
19. v18: EO_a_b [V_B] => EO_b [V_B]
   modifier: EO_a_b [V_B]
   rate = ca * V_B * kia * EO_a_b
20. v19: EO_b [V_B] => (nothing)
   modifier: EO_b [V_B]
   rate = V_B * k_EO_d * EO_b
21. v20: EO_a_b [V_B] => (nothing)
   modifier: EO_a_b [V_B]
   rate = V_B * k_EO_a_d * EO_a_b
22. v21: EO_i_b [V_B] => EO_i_aw [V_AW]
   modifier: EO_i_b [V_B]
   rate = V_B * k_EO_t_baw * EO_i_b * Rec_occup_migr^h_migr / (EC50_migr^h_migr + Rec_occup_migr^h_migr)
23. v22: EO_a_b [V_B] => EO_a_aw [V_AW]
   modifier: EO_a_b [V_B]
   rate = V_B * k_EO_t_baw * EO_a_b * Rec_occup_migr^h_migr / (EC50_migr^h_migr + Rec_occup_migr^h_migr)
24. v23: EO_b [V_B] => EO_aw [V_AW]
   modifier: EO_b [V_B]
   rate = V_B * k_EO_t_baw * EO_b * Rec_occup_migr^h_migr / (EC50_migr^h_migr + Rec_occup_migr^h_migr)
25. v24: (nothing) => Hn_b [Vd_Hn]
   modifiers: EO_b [V_B] (raises the rate), EO_i_b [V_B] (raises the rate), EO_a_b [V_B] (raises the rate)
   rate = V_B * k_Hn_p * (EO_b + EO_i_b + EO_a_b)
26. v25: Hn_b [Vd_Hn] => (nothing)
   modifier: Hn_b [Vd_Hn]
   rate = Vd_Hn * k_Hn_d * fup_Hn * Hn_b
27. v26: (nothing) => IL_b [Vd_IL5]
   modifiers: EO_a_b [V_B] (raises the rate)
   rate = V_B * k_IL_p * EO_a_b
28. v27: IL_b [Vd_IL5] => (nothing)
   modifier: IL_b [Vd_IL5]
   rate = Vd_IL5 * k_IL_d * IL_b
29. v28: IL_b [Vd_IL5] => IL_bm [V_BM]
   modifiers: IL_b [Vd_IL5], IL_bm [V_BM]
   rate = k_IL_t_bbm * (IL_b - IL_bm) - J_BM_lymfl * IL_bm
30. v29: (nothing) => EO_bm [V_BM]
   modifiers: IL_bm [V_BM] (raises the rate)
   rate = V_BM * (k1 * IL_bm^h_matur / (Km_1^h_matur + IL_bm^h_matur) + k1_min)
31. v30: EO_bm [V_BM] => EO_b [V_B]
   modifier: EO_bm [V_BM]
   rate = ca * V_BM * k_EO_t_bmb * EO_bm
32. v31: (nothing) => AA_aw [Default]
   modifier: AA_aw [Default]
   rate = Default * (Vmax_PLA2 * PLA2_Ca * PL / (Km_PLA2_APC + PL) - V_CoA * AA_aw / (Km_CoA_AA + AA_aw))
33. v32: AA_aw [Default] => (nothing)
   modifier: AA_aw [Default]
   rate = Default * k_lo * AA_aw * FLO3t_aw / K_AA
34. v33: (nothing) => HPETE_aw [Default]
   modifiers: AA_aw [Default] (raises the rate), HPETE_aw [Default]
   rate = Default * (k_3 * FLO5HP_aw - k3 * FLO3t_aw * HPETE_aw) * (1 + AA_aw / Ki_AA)
35. v34: HPETE_aw [Default] => HETE_aw [Default]
   modifiers: HPETE_aw [Default], HETE_aw [Default]
   rate = Default * r1 * (HPETE_aw * FLO2_aw - HETE_aw * FLO3_aw / Ke_ox)
36. v35: HPETE_aw [Default] => HETE_aw [Default]
   rate = Default * GPx * B_aw / A_aw
37. v36: (nothing) => LTA4_aw [Default]
   rate = Default * k_lta_syn * FLO5HP_aw
38. v37: LTA4_aw [Default] => LTC4_aw [Default]
   rate = Default * nom_LTCs_aw / den_LTCs_aw
39. v38: HETE_aw [Default] => (nothing)
   rate = Default * HEDH5 * B_hedh_aw / A_hedh_aw
40. v39: LTA4_aw [Default] => (nothing)
   modifier: LTA4_aw [Default]
   rate = Default * Kd12 * LTA4_aw
41. v40in: LTC4_aw [Default] => (nothing)
   modifier: LTC4_aw [Default]
   rate = Default * Kd50 * LTC4_aw
42. v40out: (nothing) => LTC4_aw_out [Vd_AW_LTC]
   modifiers: LTC4_aw [Default] (raises the rate)
   rate = Default * Kd50 * LTC4_aw * V_LTC_CAW * 10^6
43. v41: LTC4_aw_out [Vd_AW_LTC] => LTD4_aw [Vd_AW_LTD]
   modifier: LTC4_aw_out [Vd_AW_LTC]
   rate = Vd_AW_LTC * k_ggt * LTC4_aw_out
44. v42: LTD4_aw [Vd_AW_LTD] => LTE4_aw [Vd_AW_LTE]
   modifier: LTD4_aw [Vd_AW_LTD]
   rate = Vd_AW_LTD * k_dp * LTD4_aw
45. v43: LTE4_aw [Vd_AW_LTE] => LTE4_b [Vd_LTE]
   modifiers: LTE4_aw [Vd_AW_LTE], LTE4_b [Vd_LTE]
   rate = Q_AW_blf * R_LTE_B * (LTE4_aw * R_LTE_AW / Kp_LTE_AW - LTE4_b)
46. v44: LTD4_aw [Vd_AW_LTD] => LTD4_b [Vd_LTD]
   modifiers: LTD4_aw [Vd_AW_LTD], LTD4_b [Vd_LTD]
   rate = Q_AW_blf * R_LTD_B * (LTD4_aw * R_LTD_AW / Kp_LTD_AW - LTD4_b)
47. v45: LTC4_aw_out [Vd_AW_LTC] => LTC4_b_out [Vd_LTC]
   modifiers: LTC4_aw_out [Vd_AW_LTC], LTC4_b_out [Vd_LTC]
   rate = Q_AW_blf * R_LTC_B * (LTC4_aw_out * R_LTC_AW / Kp_LTC_AW - LTC4_b_out)
48. v46: EO_aw [V_AW] => EO_i_aw [V_AW]
   modifier: EO_aw [V_AW]
   rate = ca * V_AW * ka * EO_aw * OL_aw^h_act / (EC50_act^h_act + OL_aw^h_act)
49. v47: EO_i_aw [V_AW] => EO_a_aw [V_AW]
   modifier: EO_i_aw [V_AW]
   rate = ca * V_AW * k_EO_m * EO_i_aw
50. v48: EO_a_aw [V_AW] => EO_aw [V_AW]
   modifier: EO_a_aw [V_AW]
   rate = ca * V_AW * kia * EO_a_aw
51. v49: EO_aw [V_AW] => (nothing)
   modifier: EO_aw [V_AW]
   rate = V_AW * k_EO_d * EO_aw
52. v50: EO_a_aw [V_AW] => (nothing)
   modifier: EO_a_aw [V_AW]
   rate = V_AW * k_EO_a_d * EO_a_aw
53. v51: (nothing) => Hn_aw [Vd_AW_Hn]
   modifiers: EO_a_aw [V_AW] (raises the rate), EO_i_aw [V_AW] (raises the rate), EO_aw [V_AW] (raises the rate)
   rate = V_AW * k_Hn_p * (EO_a_aw + EO_i_aw + EO_aw)
54. v52: Hn_aw [Vd_AW_Hn] => Hn_b [Vd_Hn]
   modifiers: Hn_aw [Vd_AW_Hn], Hn_b [Vd_Hn]
   rate = Q_AW_blf * R_Hn_B * (Hn_aw * R_Hn_AW / Kp_Hn_AW - Hn_b)
55. v53: (nothing) => IL_aw [V_AW]
   modifiers: EO_a_aw [V_AW] (raises the rate)
   rate = V_AW * k_IL_p * EO_a_aw
56. v54: IL_aw [V_AW] => IL_b [Vd_IL5]
   modifiers: IL_aw [V_AW], IL_b [Vd_IL5]
   rate = k_IL_t_awb * (IL_aw - IL_b) + J_AW_lymfl * IL_aw
57. v55: LTE4_aw [Vd_AW_LTE] => (nothing)
   modifier: LTE4_aw [Vd_AW_LTE]
   rate = Vd_AW_LTE * (k_lte_el + k_acet) * LTE4_aw
58. v56: LTD4_aw [Vd_AW_LTD] => (nothing)
   modifier: LTD4_aw [Vd_AW_LTD]
   rate = Vd_AW_LTD * k_ltc_ltd_el * LTD4_aw
59. v57: LTC4_aw_out [Vd_AW_LTC] => (nothing)
   modifier: LTC4_aw_out [Vd_AW_LTC]
   rate = Vd_AW_LTC * k_ltc_ltd_el * LTC4_aw_out
60. v58: IL_aw [V_AW] => (nothing)
   modifier: IL_aw [V_AW]
   rate = V_AW * k_IL_d * IL_aw
61. v59: Hn_aw [Vd_AW_Hn] => (nothing)
   modifier: Hn_aw [Vd_AW_Hn]
   rate = Vd_AW_Hn * k_Hn_d * Hn_aw
62. v60: ZF_intes [Default] => ZF_blood [Vd_ZF]
   modifier: ZF_intes [Default]
   rate = Default * k_abs_zf * (ZF_intes + oral * F_zf * (a * ft_zf + 1 - a) * DOSE_zf * 1000 / M_ZF)
63. v61: ZF_blood [Vd_ZF] => ZF_airways [Vd_AW_ZF]
   modifiers: ZF_blood [Vd_ZF], ZF_airways [Vd_AW_ZF]
   rate = Q_AW_blf * R_ZF_B * (ZF_blood - ZF_airways * R_ZF_AW / Kp_ZF_AW)
64. v62: ZF_blood [Vd_ZF] => (nothing)
   modifier: ZF_blood [Vd_ZF]
   rate = Vd_ZF * k_elim_zf * ZF_blood
65. v63: ML_intes [Default] => ML_blood [Vd_ML]
   modifier: ML_intes [Default]
   rate = Default * k_abs_ml * (ML_intes + oral * F_ml * (a * ft_ml + 1 - a) * DOSE_ml * 1e+09 / M_ML)
66. v64: ML_blood [Vd_ML] => (nothing)
   modifier: ML_blood [Vd_ML]
   rate = Vd_ML * k_elim_ml * ML_blood

Rules and equations
- ft_zf = ceiling(time / T) + ceiling((time - 360) / T) + ceiling((time - 660) / T) + ceiling((time - 960) / T)
- ft_ml = ceiling(time / T)
- ZF_blood_conc = fup_ZF * ZF_blood
- ZF_airways_conc = ZF_airways
- ML_blood_conc = fup_ML * ML_blood
- ML_airways_conc = fup_ML * ML_blood
- w_EO = npi * diam_EO^3 / 6
- V_CB = (EO_a_b + EO_b + EO_i_b) * N_A_pmole * w_EO * V_B
- V_aCB = EO_a_b * N_A_pmole * w_EO * V_B
- V_LTC_CB = (naEO_LTCsyn * (EO_b + EO_i_b) + EO_a_b) * N_A_pmole * w_EO * V_B
- V_CAW = (EO_a_aw + EO_aw + EO_i_aw) * N_A_pmole * w_EO * V_AW
- V_aCAW = EO_a_aw * N_A_pmole * w_EO * V_AW
- V_LTC_CAW = (naEO_LTCsyn * (EO_aw + EO_i_aw) + EO_a_aw) * N_A_pmole * w_EO * V_AW
- GSSG_b = (GS_pool_b - GSH_b) / 2
- NADPH_b = NP_pool_b - NADP_b
- PLA2_D = 1 + Ca / K_PLA2_Ca
- PLA2_Ca = Ca / K_PLA2_Ca / PLA2_D
- Ki_AA_AA = Ki_AA
- K_AA_HETE = Ki_HETE
- Ki_HPETE_AA = Ki_AA
- OOH_b = HPETE_b + LOOH_b
- OH_b = HETE_b + LOH_b
- r1 = k_ox + k_ox2 * Ca / K_Ca2
- r2 = k_red + k_red2 * Ca / K_Ca2
- REDOX_b = (r2 / Ke_red + r1 * OH_b / Ke_ox + al * ki * ZF_blood_conc / KdZ * (1 + Ca / K_Ca3)) / (r2 + r1 * OOH_b)
- RELFLO5_b = (k_lo * AA_b / K_AA + k3 * HPETE_b * (1 + AA_b / Ki_AA)) / (k_lta_syn + k_3 * (1 + AA_b / Ki_HPETE_AA))
- DFLOa_b = (1 + Ca / K_Ca3) * (1 + REDOX_b * (1 + Ca / K_Ca2) / (1 + Ca / K_Ca3) + AA_b / K_AA * (1 + AA_b / Ki_AA_AA) + AA_b / Ki_AA * (1 + HETE_b / K_AA_HETE) + RELFLO5_b * (1 + AA_b / Ki_HPETE_AA) + HETE_b / Ki_HETE + al * ZF_blood_conc / KdZ)
- FLO3_b = FLOa / DFLOa_b
- FLO2_b = FLO3_b * REDOX_b
- FLO3t_b = FLO3_b * (1 + Ca / K_Ca3)
- FLO2t_b = FLO2_b * (1 + Ca / K_Ca2)
- FLO5HP_b = FLO3t_b * RELFLO5_b
- C_b = HPETE_b * GSH_b * GSH_b / (Km_gpx_HPETE5 * Km_gpx_GSH * Km_gpx_GSH)
- A_b = GSH_b * GSH_b / (Km_gpx_GSH * Km_gpx_GSH) * (1 + GSSG_b / Kd_gpx_GSSG) + HPETE_b / Km_gpx_HPETE5 * (1 + HETE_b / Kd_gpx_HETE5) + C_b
- B_b = k_gpx_cat * HPETE_b * GSH_b * GSH_b / (Km_gpx_HPETE5 * Km_gpx_GSH * Km_gpx_GSH)
- delta_LTCs_b = 1 + LTA4_b / K_LTA + GSH_b / K_GSH + LTA4_b * GSH_b / K_LTA / K_LTA_GSH + LTC4_b / K_LTC
- nom_LTCs_b = Et_LTCs * (K_LTC * k_LTCs_fow * LTA4_b * GSH_b - k_LTCs_back * K_LTA_GSH * K_GSH * LTC4_b)
- den_LTCs_b = delta_LTCs_b * K_LTA_GSH * K_GSH * K_LTC
- C_hedh_b = (1 + HETE_b / Kd_hedh_HETE5 + NADPH_b / Kd_hedh_NADPH) * (k_hedh_3 * oxoETE_b / Kd_hedh_oxoETE5 + k_hedh_2 * NADP_b / Kd_hedh_NADP)
- A_hedh_b = (1 + NADP_b / Kd_hedh_NADP + oxoETE_b / Kd_hedh_oxoETE5) * (k_hedh_1 * HETE_b / Kd_hedh_HETE5 + k_hedh_4 * NADPH_b / Kd_hedh_NADPH) + C_hedh_b
- B_hedh_b = k_hedh_1 * k_hedh_2 * HETE_b * NADP_b / (Kd_hedh_HETE5 * Kd_hedh_NADP) - oxoETE_b * NADPH_b * k_hedh_3 * k_hedh_4 / (Kd_hedh_oxoETE5 * Kd_hedh_NADPH)
- GSSG_aw = (GS_pool_aw - GSH_aw) / 2
- NADPH_aw = NP_pool_aw - NADP_aw
- OOH_aw = HPETE_aw + LOOH_aw
- OH_aw = HETE_aw + LOH_aw
- REDOX_aw = (r2 / Ke_red + r1 * OH_aw / Ke_ox + al * ki * ZF_airways_conc / KdZ * (1 + Ca / K_Ca3)) / (r2 + r1 * OOH_aw)
- RELFLO5_aw = (k_lo * AA_aw / K_AA + k3 * HPETE_aw * (1 + AA_aw / Ki_AA)) / (k_lta_syn + k_3 * (1 + AA_aw / Ki_HPETE_AA))
- DFLOa_aw = (1 + Ca / K_Ca3) * (1 + REDOX_aw * (1 + Ca / K_Ca2) / (1 + Ca / K_Ca3) + AA_aw / K_AA * (1 + AA_aw / Ki_AA_AA) + AA_aw / Ki_AA * (1 + HETE_aw / K_AA_HETE) + RELFLO5_aw * (1 + AA_aw / Ki_HPETE_AA) + HETE_aw / Ki_HETE + al * ZF_airways_conc / KdZ)
- FLO3_aw = FLOa / DFLOa_aw
- FLO2_aw = FLO3_aw * REDOX_aw
- FLO3t_aw = FLO3_aw * (1 + Ca / K_Ca3)
- FLO2t_aw = FLO2_aw * (1 + Ca / K_Ca2)
- FLO5HP_aw = FLO3t_aw * RELFLO5_aw
- C_aw = HPETE_aw * GSH_aw * GSH_aw / (Km_gpx_HPETE5 * Km_gpx_GSH * Km_gpx_GSH)
- A_aw = GSH_aw * GSH_aw / (Km_gpx_GSH * Km_gpx_GSH) * (1 + GSSG_aw / Kd_gpx_GSSG) + HPETE_aw / Km_gpx_HPETE5 * (1 + HETE_aw / Kd_gpx_HETE5) + C_aw
- B_aw = k_gpx_cat * HPETE_aw * GSH_aw * GSH_aw / (Km_gpx_HPETE5 * Km_gpx_GSH * Km_gpx_GSH)
- delta_LTCs_aw = 1 + LTA4_aw / K_LTA + GSH_aw / K_GSH + LTA4_aw * GSH_aw / K_LTA / K_LTA_GSH + LTC4_aw / K_LTC
- nom_LTCs_aw = Et_LTCs * (K_LTC * k_LTCs_fow * LTA4_aw * GSH_aw - k_LTCs_back * K_LTA_GSH * K_GSH * LTC4_aw)
- den_LTCs_aw = delta_LTCs_aw * K_LTA_GSH * K_GSH * K_LTC
- C_hedh_aw = (1 + HETE_aw / Kd_hedh_HETE5 + NADPH_aw / Kd_hedh_NADPH) * (k_hedh_3 * oxoETE_aw / Kd_hedh_oxoETE5 + k_hedh_2 * NADP_aw / Kd_hedh_NADP)
- A_hedh_aw = (1 + NADP_aw / Kd_hedh_NADP + oxoETE_aw / Kd_hedh_oxoETE5) * (k_hedh_1 * HETE_aw / Kd_hedh_HETE5 + k_hedh_4 * NADPH_aw / Kd_hedh_NADPH) + C_hedh_aw
- B_hedh_aw = k_hedh_1 * k_hedh_2 * HETE_aw * NADP_aw / (Kd_hedh_HETE5 * Kd_hedh_NADP) - oxoETE_aw * NADPH_aw * k_hedh_3 * k_hedh_4 / (Kd_hedh_oxoETE5 * Kd_hedh_NADPH)
- OL_b = R1_portion_EOa * fup_LT * LTD4_b / Kd_LT / (1 + fup_LT * LTD4_b / Kd_LT + ML_blood_conc / Ki_ML_EOa) + (1 - R1_portion_EOa) * fup_LT * (LTC4_b_out + LTD4_b) / Kd_LT_2 / (1 + fup_LT * (LTC4_b_out + LTD4_b) / Kd_LT_2)
- OL_aw = R1_portion_EOa * LTD4_aw / Kd_LT / (1 + LTD4_aw / Kd_LT + ML_airways_conc / Ki_ML_EOa) + (1 - R1_portion_EOa) * (LTC4_aw_out + LTD4_aw) / Kd_LT_2 / (1 + (LTC4_aw_out + LTD4_aw) / Kd_LT_2)
- Rec_occup_migr = portion_migr * fup_LT * LTE4_b / (Kd_LTE_migr + fup_LT * LTE4_b) + (1 - portion_migr) * IL_b / (Kd_IL_migr + IL_b)
- Ca_FEV = Cao_FEV + k_fev_eff * (R1_portion_FEV * LTD4_aw / Kd_LTR1_FEV / (1 + LTD4_aw / Kd_LTR1_FEV + ML_airways_conc / EC50_ML_FEV) + R2_portion_FEV * (LTD4_aw + LTC4_aw_out) / Kd_LTR2_FEV / (1 + (LTD4_aw + LTC4_aw_out) / Kd_LTR2_FEV) + (1 - R1_portion_FEV - R2_portion_FEV) * Hn_aw / Kd_Hn_FEV / (1 + Hn_aw / Kd_Hn_FEV))
- r_out_FEV = R_FEV - (R_FEV - (R_FEV * (R_FEV - R_in_relax_FEV)^2)^(1 / 3)) * Ca_FEV^n_FEV / (K_Ca_FEV^n_FEV + Ca_FEV^n_FEV)
- r_in_FEV = r_out_FEV - (R_FEV - R_in_relax_FEV) * (R_FEV / r_out_FEV)^0.5
- FEV1 = MAX_FEV * (r_in_FEV / R_in_relax_FEV)^2
- TSN = TSN_0 * (R_FEV - (R_FEV * (R_FEV - R_in_relax_FEV)^2)^(1 / 3)) * Ca_FEV_ex^n_FEV / (K_Ca_FEV^n_FEV + Ca_FEV_ex^n_FEV)
- TSN_Hn = TSN_0 * (R_FEV - (R_FEV * (R_FEV - R_in_relax_FEV)^2)^(1 / 3)) * Ca_FEV^n_FEV / (K_Ca_FEV^n_FEV + Ca_FEV^n_FEV)
- FEV1_percent = (FEV1 - 3.528) / 3.528 * 100
- time_hour = time / 60
- time_day = time / 1440
- N_EO_bm = EO_bm * 6.02 * 10^8
- N_EO_b = EO_b * 6.02 * 10^8
- N_EO_i_b = EO_i_b * 6.02 * 10^8
- N_EO_a_b = EO_a_b * 6.02 * 10^8
- EO_b_tot = EO_b + EO_i_b + EO_a_b
- N_EO_b_tot = (EO_b + EO_i_b + EO_a_b) * 6.02 * 10^8
- N_EO_aw = EO_aw * 6.02 * 10^8
- N_EO_i_aw = EO_i_aw * 6.02 * 10^8
- N_EO_a_aw = EO_a_aw * 6.02 * 10^8
- EO_aw_tot = EO_aw + EO_i_aw + EO_a_aw
- N_EO_aw_tot = (EO_aw + EO_i_aw + EO_a_aw) * 6.02 * 10^8
- EO_b_tot_per_ss = 100 * (EO_b_tot - 0.000533) / 0.000533
- N_EO_aw_tot_perc = N_EO_aw_tot / 818735 * 100
- N_EO_b_tot_perc = N_EO_b_tot / 4266021 * 100
- N_EO = (N_EO_b_tot * V_B + N_EO_aw_tot * V_AW) / (V_B + V_AW)
- N_EO_a = (N_EO_a_b * V_B + N_EO_a_aw * V_AW) / (V_B + V_AW)
- LTC4_b_pM = LTC4_b * 1000000
- LTs_aw_pg = (LTC4_aw_out / fup_LT * M_LTC + LTD4_aw / fup_LT * M_LTD + LTE4_aw / fup_LT * M_LTE) / 1000
- LTD4_b_free = LTD4_b * fup_LT
- ML_uM = ML_blood / 1000000
- LTD4_aw_pers = 100 * LTD4_aw / 205.76
- N_EO_perc = 100 * N_EO / 358758
- Hn_aw_perc = 100 * Hn_aw / 14162
- N_EO_aw_perc = 100 * N_EO_aw_tot / 818735
- Ca_FEV_LTR1 = k_fev_eff * R1_portion_FEV * LTD4_aw / Kd_LTR1_FEV / (1 + LTD4_aw / Kd_LTR1_FEV + ML_airways_conc / EC50_ML_FEV) / (Ca_FEV - Cao_FEV)
- Ca_FEV_LTR2 = k_fev_eff * (R2_portion_FEV * (LTD4_aw + LTC4_aw_out) / Kd_LTR2_FEV / (1 + (LTD4_aw + LTC4_aw_out) / Kd_LTR2_FEV) + (1 - R1_portion_FEV - R2_portion_FEV) * Hn_aw / Kd_Hn_FEV / (1 + Hn_aw / Kd_Hn_FEV)) / (Ca_FEV - Cao_FEV)
- OL_ASM = R1_portion_FEV * LTD4_aw / Kd_LTR1_FEV / (1 + LTD4_aw / Kd_LTR1_FEV + ML_airways_conc / EC50_ML_FEV) + R2_portion_FEV * (LTD4_aw + LTC4_aw_out) / Kd_LTR2_FEV / (1 + (LTD4_aw + LTC4_aw_out) / Kd_LTR2_FEV) + (1 - R1_portion_FEV - R2_portion_FEV) * Hn_aw / Kd_Hn_FEV / (1 + Hn_aw / Kd_Hn_FEV)

Parameters
Ca = 1; Ca_FEV_ex = 10000; Cao_FEV = 10000; DOSE_ml = 0; DOSE_zf = 0; EC50_ML_FEV = 500; EC50_act = 0.75; EC50_migr = 0.115; Et_LTCs = 1; FLOa = 1.5; F_ml = 0.660688; F_zf = 0.082
GPx = 1.6; GSH_aw = 1000; GSH_b = 5000; GS_pool_aw = 10000; GS_pool_b = 10000; HEDH5 = 0.5; J_AW_lymfl = 0.00115; J_BM_lymfl = 0.00049; K_AA = 10.7496; K_Ca2 = 14.3674; K_Ca3 = 7116.53; K_Ca_FEV = 150000
K_GSH = 744.918; K_LTA = 1.75951; K_LTA_GSH = 1696.6; K_LTC = 0.195122; K_PLA2_Ca = 0.1; Kd12 = 0.007; Kd50 = 0.43; KdZ = 20; Kd_Hn_FEV = 6.3e+06; Kd_IL_migr = 50; Kd_LT = 1000; Kd_LTE_migr = 50000
Kd_LTR1_FEV = 1000; Kd_LTR2_FEV = 10000; Kd_LT_2 = 10000; Kd_gpx_GSSG = 0.0715422; Kd_gpx_HETE5 = 6.04345; Kd_hedh_HETE5 = 0.331696; Kd_hedh_NADP = 2.8959; Kd_hedh_NADPH = 2.68558; Kd_hedh_oxoETE5 = 1.66702; Ke_ox = 99.9998; Ke_red = 5.76195e-07; Ki_AA = 551.875
Ki_HETE = 0.540818; Ki_ML_EOa = 500; Km_1 = 2; Km_CoA_AA = 0.005; Km_PLA2_APC = 20; Km_gpx_GSH = 600; Km_gpx_HPETE5 = 5.97438; Kp_Hn_AW = 3950; Kp_LTC_AW = 0.22; Kp_LTD_AW = 0.22; Kp_LTE_AW = 0.22; Kp_ZF_AW = 0.204
Kp_ZF_IW = 0.631; LOH_aw = 0; LOH_b = 0; LOOH_aw = 20; LOOH_b = 1; MAX_FEV = 4.94; ML_airways = 0; ML_ex = 0; M_Hn = 111.2; M_IL5 = 45000; M_LTC = 625.8; M_LTD = 496.7
M_LTE = 439.6; M_ML = 586.18; M_ZF = 236; NADP_aw = 2900; NADP_b = 2000; NP_pool_aw = 3000; NP_pool_b = 3000; N_A_pmole = 6.02e+11; OL_b_ex = 0; PL = 110; Q_AW_blf = 5.23; R1_portion_EOa = 0.39
R1_portion_FEV = 0.016; R2_portion_FEV = 0.037; R_FEV = 3.007; R_Hn_AW = 5130; R_Hn_B = 141; R_LTC_AW = 1.4; R_LTC_B = 0.538; R_LTD_AW = 1.4; R_LTD_B = 0.538; R_LTE_AW = 1.4; R_LTE_B = 0.538; R_ZF_AW = 2.96
R_ZF_B = 0.533; R_in_relax_FEV = 2.073; T = 1440; TSN_0 = 15.5; V_CoA = 350; Vmax_PLA2 = 450; a = 1; al = 1; ca = 10; diam_EO = 0.00012; fup_Hn = 0.77; fup_LT = 0.16
fup_ML = 0.004; fup_ZF = 0.069; h_act = 3; h_matur = 1; h_migr = 3; k1 = 1e-06; k1_min = 1.6e-07; k3 = 34; k_3 = 263640; k_EO_a_d = 0.00015; k_EO_d = 0.0003; k_EO_m = 10
k_EO_t_baw = 0.04; k_EO_t_bmb = 0.02; k_Hn_d = 0.033; k_Hn_p = 1.8e+10; k_IL_d = 0.0046; k_IL_p = 16; k_IL_t_awb = 0.05; k_IL_t_bbm = 0.001; k_LTCs_back = 1003.71; k_LTCs_fow = 1.06802e+06; k_abs_ml = 0.012; k_abs_zf = 0.018
k_acet = 0.00270389; k_dp = 0.067; k_elim_ml = 0.00225; k_elim_zf = 0.004; k_fev_eff = 3e+06; k_ggt = 0.1; k_gpx_cat = 0.488499; k_hedh_1 = 88.3377; k_hedh_2 = 1724.4; k_hedh_3 = 31.4975; k_hedh_4 = 8.07753; k_lo = 4642.68
k_lta_syn = 54420; k_ltc_ltd_el = 0.1; k_lte_el = 0.04; k_ox = 0.0002658; k_ox2 = 67.2; k_red = 0.0002538; k_red2 = 4.428e-05; ka = 500; ki = 25000; kia = 0.001; n_FEV = 1; naEO_LTCsyn = 0
npi = 3.14; oral = 1; oxoETE_aw = 0; oxoETE_b = 0; portion_migr = 0.3; zf_inh = 0

This is Demin2013 - PKPD behaviour - 5-Lipoxygenase inhibitors (BioModels BIOMD0000000490).

Organism: Homo sapiens
Publication: PMID 24026253
Annotated as: GO:0097366, GO:0006954, DOID:2841

Demin2013 - PKPD behaviour - 5-Lipoxygenase inhibitors
This model is described in the article:
Systems pharmacology models can be used to understand complex pharmacokinetic-pharmacodynamic behavior: an example using 5-lipoxygenase inhibitors.
Demin O, Karelina T, Svetlichniy D, Metelkin E, Speshilov G, Demin O Jr, Fairman D, van der Graaf PH, Agoram BM.
CPT Pharmacometrics Syst Pharmacol 2013; 2: e74
Abstract:
Zileuton, a 5-lipoxygenase (5LO) inhibitor, displays complex pharmaokinetic (PK)-pharmacodynamic (PD) behavior. Available clinical data indicate a lack of dose-bronchodilatory response during initial treatment, with a dose response developing after ~1-2 weeks. We developed a quantitative systems pharmacology (QSP) model to understand the mechanism behind this phenomenon. The model described the release, maturation, and trafficking of eosinophils into the airways, leukotriene synthesis by the 5LO enzyme, leukotriene signaling and bronchodilation, and the PK of zileuton. The model provided a plausible explanation for the two-phase bronchodilatory effect of zileuton-the short-term bronchodilation was due to leukotriene inhibition and the long-term bronchodilation was due to inflammatory cell infiltration blockade. The model also indicated that the theoretical maximum bronchodilation of both 5LO inhibition and leukotriene receptor blockade is likely similar. QSP modeling provided interesting insights into the effects of leukotriene modulation.CPT: Pharmacometrics & Systems Pharmacology (2013) 2, e74; doi:10.1038/psp.2013.49; advance online publication 11 September 2013.